MNXR197302: tRNA (guanine(37)-N(1))-methyltransferase

Reaction: S-adenosyl-L-homocysteine (MNXM1102167) + tRNA containing N1-methylguanine (MNXM6426) = (S)-S-adenosyl-L-methionine (MNXM1363766) + tRNA (MNXM91319)
Not balanced or not checked.
Compounds:
- S-adenosyl-L-homocysteine (MNXM1102167; chebi:57856), C14H20N6O5S, charge 0, SMILES NC1=NC=NC2=C1N=CN2[C@@H]1O[C@H](CSCC[C@H]([NH3+])C(=O)[O-])[C@@H](O)[C@H]1O
- tRNA containing N1-methylguanine (MNXM6426; keggC:C04157), C21H32N5O20P3*2, charge 0, SMILES [*][C@@H]1O[C@H](COP(=O)(O)O[C@H]2[C@@H](O)[C@H](N3C=NC4=C3N=C(N)N(C)C4=O)O[C@@H]2COP(=O)(O)O[C@H]2[C@@H](O)[C@H]([*])O[C@@H]2COP(=O)(O)O)[C@@H](O)[C@H]1O
- (S)-S-adenosyl-L-methionine (MNXM1363766; chebi:142094), C15H23N6O5S, charge 1, SMILES C[S@@+](CC[C@H]([NH3+])C(=O)[O-])C[C@H]1O[C@@H](N2C=NC3=C2N=CN=C3N)[C@H](O)[C@@H]1O
- tRNA (MNXM91319; keggC:C00066), C15H25O16P2*3, charge 0, SMILES [*][C@@H]1O[C@H](COP(=O)(O)O[C@H]2[C@@H](O)[C@H]([*])O[C@@H]2COP(=O)(O)O[C@H]2[C@@H](O)[C@H]([*])O[C@@H]2CO)[C@@H](O)[C@H]1O
EC numbers: 2.1.1.228 (tRNA (guanine(37)-N(1))-methyltransferase)

The same reaction in each source database:
- SABIO-RK 317: S-Adenosyl-L-methionine + tRNA = S-Adenosyl-L-homocysteine + tRNA containing N1-methylguanine
